Automatic matches of the figure's words to Homo sapiens gene names (unchecked): IRF9, STAT1, IRF3, IRF7, IFNG
Automatic matches of the figure's words to Mus musculus gene names (unchecked): Irf9, Stat1, Irf3, Irf7, Ifng

Caption: Epigenetic modulators unleash EREs expression culminating in IFN-I/III secretion through activation of MDA5. Treatment with DNA hypomethylating agents (DHA) and histone deacetylase inhibitors (HDACi) lead to chromatin modifications and unleashing of endogenous retroviral elements (EREs) in tumor cells. The intermediates formed by these elements during their replication sensitize RIG-like receptors in the cytosol, such as MDA-5 and RIG-I, which activate IRF7/9 and the production of IFN-I/III. ERE-derived RNAs might also be translated in tumor cells generating tumor-associated antigens that may be recognized by CD8+ T cells. In this manner, DHA and HDACi increase tumor immunogenicity and might be explored as adjuvants for ICB therapies. Created with BioRender.com.
Paper: Antiviral Responses in Cancer: Boosting Antitumor Immunity Through Activation of Interferon Pathway in the Tumor Microenvironment. Glauco Akelinghton Freire Vitiello, et al. Front Immunol. 2021;12:782852. PMC8674309, F4
Pathway figure: Antiviral Responses in Cancer: Boosting Antitumor Immunity Through Activation of Interferon Pathway in the Tumor Microenvironment
